Organism: Buchnera aphidicola subsp. Acyrthosiphon pisum (strain 5A)

Sub-pathway: CoA from (R)-pantothenate
Step 4 of 5: Phosphopantetheine adenylyltransferase, gene coaD (BUAP5A_576), UniProt B8D8E6, EC 2.7.7.3
  (R)-4'-phosphopantetheine + ATP + H(+) = 3'-dephospho-CoA + diphosphate [RHEA:19801]
  Cofactors: Mg(2+)
  Location: Cytoplasm
  Function: Reversibly transfers an adenylyl group from ATP to 4'-phosphopantetheine, yielding dephospho-CoA (dPCoA) and pyrophosphate.
  Evidence for the pathway: by sequence model

Pathway: coenzyme A biosynthesis (cofactor biosynthesis) in Buchnera aphidicola subsp. Acyrthosiphon pisum (strain 5A).
